Fatty acid metabolism in Oryza sativa subsp. japonica (Rice)

Class: Lipid metabolism

Member: Peroxisomal (S)-2-hydroxy-acid oxidase GLO4, gene GLO4 (Os07g0616500), UniProt Q8H3I4, EC 1.1.3.15
  a (2S)-2-hydroxycarboxylate + O2 => a 2-oxocarboxylate + H2O2 [RHEA:16789]
  Cofactors: FMN
  Location: Peroxisome
  Evidence for the pathway: by similarity
Member: Stearoyl-[acyl-carrier-protein] 9-desaturase 1, chloroplastic, gene Os01g0880800, UniProt Q8LJJ9, EC 1.14.19.2
  octadecanoyl-[ACP] + 2 reduced [2Fe-2S]-[ferredoxin] + O2 + 2 H(+) = (9Z)-octadecenoyl-[ACP] + 2 oxidized [2Fe-2S]-[ferredoxin] + 2 H2O [RHEA:11776]
  Cofactors: Fe(2+)
  Location: Plastid, chloroplast
Member: Acyl-[acyl-carrier-protein] desaturase 3, chloroplastic, gene Os02g0504800, UniProt B9F058, EC 1.14.19.-
  Cofactors: Fe(2+)
  Location: Plastid, chloroplast
  Function: Introduces a cis double bond in the acyl chain of an acyl-[acyl-carrier protein].
Member: Acyl-[acyl-carrier-protein] desaturase 4, chloroplastic, gene Os03g0423300, UniProt Q84MF1, EC 1.14.19.-
  Cofactors: Fe(2+)
  Location: Plastid, chloroplast
  Function: Introduces a cis double bond in the acyl chain of an acyl-[acyl-carrier protein].
Member: Phytanoyl-CoA dioxygenase 1, gene Os03g0708100, UniProt Q10E49, EC 1.14.11.18
  phytanoyl-CoA + 2-oxoglutarate + O2 = 2-hydroxyphytanoyl-CoA + succinate + CO2 [RHEA:16065]
  Cofactors: Fe cation, L-ascorbate
Member: Stearoyl-[acyl-carrier-protein] 9-desaturase 5, chloroplastic, gene Os04g0379900, UniProt Q40731, EC 1.14.19.2
  octadecanoyl-[ACP] + 2 reduced [2Fe-2S]-[ferredoxin] + O2 + 2 H(+) = (9Z)-octadecenoyl-[ACP] + 2 oxidized [2Fe-2S]-[ferredoxin] + 2 H2O [RHEA:11776]
  Cofactors: Fe(2+)
  Location: Plastid, chloroplast. Plastid
  Function: Converts stearoyl-ACP to oleoyl-ACP by introduction of a cis double bond between carbons 9 and 10 of the acyl chain.
Member: Phytanoyl-CoA dioxygenase 2, gene Os05g0473900, UniProt Q65WW7, EC 1.14.11.18
  phytanoyl-CoA + 2-oxoglutarate + O2 = 2-hydroxyphytanoyl-CoA + succinate + CO2 [RHEA:16065]
  Cofactors: Fe cation, L-ascorbate
  Function: Converts phytanoyl-CoA to 2-hydroxyphytanoyl-CoA.
Member: Acyl-[acyl-carrier-protein] desaturase 6, chloroplastic, gene Os08g0199400, UniProt Q0J7E4, EC 1.14.19.-
  Cofactors: Fe(2+)
  Location: Plastid, chloroplast
  Function: Introduces a cis double bond in the acyl chain of an acyl-[acyl-carrier protein].
Member: Acyl-[acyl-carrier-protein] desaturase 7, chloroplastic, gene Os08g0200100, UniProt Q6Z1I5, EC 1.14.19.-
  Cofactors: Fe(2+)
  Location: Plastid, chloroplast
  Function: Introduces a cis double bond in the acyl chain of an acyl-[acyl-carrier protein].
Member: Stearoyl-[acyl-carrier-protein] 9-desaturase 2, chloroplastic, gene SSI2 (Os01g0919900), UniProt Q8S059, EC 1.14.19.2
  octadecanoyl-[ACP] + 2 reduced [2Fe-2S]-[ferredoxin] + O2 + 2 H(+) = (9Z)-octadecenoyl-[ACP] + 2 oxidized [2Fe-2S]-[ferredoxin] + 2 H2O [RHEA:11776]
  Cofactors: Fe(2+)
  Location: Plastid, chloroplast
